Relations of Homo sapiens SVBP in Comparative Toxicogenomics Database, through Pathway Commons
This database curates links between chemicals and genes. Its gene-to-gene pairs are inferred by rule, often only because both genes are linked to the same chemical, so the cited papers may not show a direct effect.

SVBP has its expression controlled by INS [PMID 28628672]; PPARA [PMID 19710929].
SVBP is affected by (-)-epigallocatechin 3-gallate [PMID 22079256]; 17beta-estradiol [PMID 23019147]; 3-isobutyl-1-methyl-7H-xanthine [PMID 28628672]; CGP 52608 [PMID 28238834]; Lactic Acid [PMID 30851411]; aflatoxin B1 [PMID 27153756]; aristolochic acid A [PMID 33212167]; bisphenol F [PMID 28628672]; caffeine [PMID 35688186]; coumestrol [PMID 19167446]; dexamethasone [PMID 28628672]; dicrotophos [PMID 28302478]; indometacin [PMID 28628672]; pirinixic acid [PMID 19710929]; potassium chromate [PMID 22079256]; valproic acid [PMID 23179753, 29154799].
SVBP is in a complex with RORA.